Kinetic measurements of one enzymatic reaction
Escherichia coli: glucosamine-1-phosphate N-acetyltransferase (EC 2.3.1.157), glmU (P0ACC7). Source: Acetyltransfer precedes uridylyltransfer in the formation of UDP-N-acetylglucosamine in separable active sites of the bifunctional GlmU protein of Escherichia coli (PMID 8555230).
  - forward direction; recombinant; pH 7.6; concentration(Acetyl-CoA) 0.002 M, kcat 0.0005 s^-1

Reaction: Acetyl-CoA + D-Glucosamine <-> N-Acetyl-D-glucosamine + Coenzyme A (SABIO-RK)